Organism: Escherichia coli (strain K12)

Member: Putative reactive intermediate deaminase TdcF, gene tdcF (b3113), UniProt P0AGL2, EC 3.5.4.-
  Function: May be a post-translational regulator that controls the metabolic fate of L-threonine or the potentially toxic intermediate 2-ketobutyrate.
Member: L-serine dehydratase TdcG, gene tdcG (b4471), UniProt P42630, EC 4.3.1.17
  L-serine = pyruvate + NH4(+) [RHEA:19169]
  Cofactors: [4Fe-4S] cluster
Regulator: HTH-type transcriptional regulator TdcA, gene tdcA (b3118), UniProt P0ACQ7
  Function: Transcriptional activator for the tdcABCDE operon.

Sub-pathway: propanoate from L-threonine
Step 1 of 4: L-threonine dehydratase catabolic TdcB, gene tdcB (b3117), UniProt P0AGF6, EC 4.3.1.19, 4.3.1.17
  L-threonine = 2-oxobutanoate + NH4(+) [RHEA:22108]
  L-serine = pyruvate + NH4(+) [RHEA:19169]
  Cofactors: pyridoxal 5'-phosphate
  Regulation: Each protein molecule can bind up to four molecules of AMP, which act as an allosteric activator to the enzyme. The enzyme is also inhibited by alpha-keto acids and other catabolites.
  Function: Catalyzes the anaerobic formation of alpha-ketobutyrate and ammonia from threonine in a two-step reaction. The first step involved a dehydration of threonine and a production of enamine intermediates (aminocrotonate), which tautomerizes to its imine form (iminobutyrate). Both intermediates are unstable and short-lived. The second step is the nonenzymatic hydrolysis of the enamine/imine intermediates to form 2-ketobutyrate and free ammonia. In the low water environment of the cell, the second step is accelerated by RidA. TdcB also dehydrates serine to yield pyruvate via analogous enamine/imine intermediates.
Step 2 of 4: PFL-like enzyme TdcE, gene tdcE (b3114), UniProt P42632, EC 2.3.1.-, 2.3.1.54
  2-oxobutanoate + CoA => propanoyl-CoA + formate [RHEA:28054] PMID:9484901
  pyruvate + CoA => formate + acetyl-CoA [RHEA:11844] PMID:9484901
  Regulation: Dependent on PFL-activase.
  Location: Cytoplasm
Step 4 of 4: Propionate kinase, gene tdcD (b3115), UniProt P11868, EC 2.7.2.15
  propanoate + ATP = propanoyl phosphate + ADP [RHEA:23148]
  Cofactors: Mg(2+)
  Function: Catalyzes the conversion of propionyl phosphate and ADP to propionate and ATP. It can also use acetyl phosphate as phosphate group acceptor.
  Evidence for the pathway: by sequence model

Pathway: L-threonine degradation via propanoate pathway (amino-acid degradation) in Escherichia coli (strain K12).
